MNXR118484: reaction in the MetaNetX namespace

Reaction: 2 NADH + all-trans-zeaxanthin + 2 H(+) + 2 O2 = Nostoxanthin + 2 NAD(+) + 2 H2O
Mass and charge balanced.
EC numbers: 1.14.13

The same reaction in each source database:
- MetaCyc RXN-14018: zeaxanthin + 2 NADH + 2 H+ + 2 dioxygen => nostoxanthin + 2 NAD+ + 2 H2O
- ModelSEED rxn47845: 2 NADH + 2 O2 + 2 H+ + Zeaxanthin = 2 H2O + 2 NAD + Nostoxanthin
